Automatic matches of the figure's words to Homo sapiens gene names (unchecked): GSDMC, STAT3, MEG3, JAK2, BAX, NLRP3, GSDMD, AIM2, GSDME, DRD2
Automatic matches of the figure's words to Mus musculus gene names (unchecked): Gsdmc, Stat3, Meg3, Jak2, Bax, Nlrp3, Gsdmd, Aim2, Gsdme, Drd2

Caption: Signaling pathways regulating pyroptosis in breast cancer. (Mechanisms involving only mouse cells were drawn in blue indicator lines while human cells were drawn in red indicator lines, and mechanisms involving both mouse cells and human cells were drawn in black indicator lines.) Caspase-3/GSDME-dependent pyroptosis is induced through activating molecules including Bax, AIM2, caspase-4, caspase-9, DRD2, and UCP1 and AMPK/SIRT1/NF-κB/Bax axis and STAT3/ROS/JNK axis involved in the process. Besides it, the suppression of TGF-β signaling via MDA5- and RIG-I- also trigger caspase-3/GSDME dependent pyroptosis. MEG3/NLRP3, miR-200b/JAZF1, JAK2/STAT3 signaling pathway, and NF-κB participate in the caspase-1/GSDMD-pyroptosis.PD-L1 under hypoxia switches TNFα-derived-apoptosis to noncanonical pyroptosis triggered by caspase-8 and is dependent on GSDMC.
Paper: The role of pyroptosis and its crosstalk with immune therapy in breast cancer. Ling Wu, et al. Front Immunol. 2022;13:973935. PMC9477010, F3
Pathway figure: Pyroptosis and its crosstalk with immune therapy in breast cancer
